Organism: Trimeresurus gracilis
EC: 3.1.1.4
Specific function: Snake venom phospholipase A2 (PLA2) that inhibits the ADP-(IC(50)=272 nM) and collagen-induced (IC(50)=518 nM) human platelet aggregation in platelet rich plasma. Exhibits very high hydrolytic activities toward the synthetic lecithin, and prefers the anionic micelles (dPPC with deoxycholate) to the zwitterionic micelles (dPPC with Triton X-100). PLA2 catalyzes the calcium-dependent hydrolysis of the 2-acyl groups in 3-sn-phosphoglycerides.
Domains: Phospholip_A2_1 (PF00068)

Associated metabolites:
Triton X-100

Gene Ontology:
Biological process: phospholipid metabolic process; lipid catabolic process; arachidonic acid secretion; envenomation resulting in negative regulation of platelet aggregation in other organism
Cellular component: extracellular region; host extracellular space
Molecular function: calcium ion binding; phospholipase A2 activity; toxin activity; phospholipase A2 activity (consuming 1,2-dipalmitoylphosphatidylcholine); phospholipase A2 activity consuming 1,2-dioleoylphosphatidylethanolamine)

References:
PMID 22115990

Protein: Acidic phospholipase A2 Tgc-E6 (UniProt A8E2V8, HMDBP14594); also called svPLA2, Phosphatidylcholine 2-acylhydrolase